CRP regulon
Shewanella sp. ANA-3, CollecTF

Regulator gene: A0KST7

Activated targets (4):
Operon Shewana3_2342 to Shewana3_2345
  - Shewana3_2342: site CTATTTGCTACTGATCACATTT at NC_008577.1:2817930-2817951, EMSA, PSSM site search, qRT-PCR [RNA], PMID 19060154
  - Shewana3_2343
  - Shewana3_2344
  - Shewana3_2345
